Text mining of the figure suggests these Homo sapiens genes: IFNR, STAT1, TLR4, IRAK2, IL4R, STAT3, STAT6

Caption: Related signaling pathways for macrophage polarization. M1 macrophages, which are classically activated by IFN-γ and LPS, are mediated by the PI3K-AKT-mTOR-HIF-1 signaling cascade pathway. Moreover, JAK-STAT1, Notch, and NF-κB also play important roles in the polarization of M1 macrophages. M2 macrophages alternatively activated in response to IL-4/IL-10 are mediated by JNK-STAT axes.
Paper: Metabolic Reprogramming Induces Macrophage Polarization in the Tumor Microenvironment. Shilin Wang, et al. Front Immunol. 2022;13:840029. PMC9302576, F1
Pathway figure: Metabolic Reprogramming Induces Macrophage Polarization in the Tumor Microenvironment
